Curated chemical-gene interactions, Comparative Toxicogenomics Database
Organism: Homo sapiens

Interactions in context:
- the compound inhibits the reaction [APOE gene mutant form promotes the reaction [Arachidonic Acid results in increased abundance of 11-dehydro-thromboxane B2]] (PMID 20530721)
- the compound inhibits the reaction [LDLR gene mutant form promotes the reaction [Arachidonic Acid results in increased abundance of 11-dehydro-thromboxane B2]] (PMID 20530721)

Compound: dazoxiben (MeSH C029166)
